# DOK1
Type: protein
Organism: Homo sapiens
Identifier: Q99704
Protein name: Docking protein 1

Curated causal relations that act on it:
1. RET (Proto-oncogene tyrosine-protein kinase receptor Ret) up-regulates DOK1 by binding.
  Evidence (PMID 12087092; Homo sapiens): Dok proteins directly associate with tyrosine 1062 of ret and could be its substrates. Phosphorylation of dok1 is necessary for interaction with ras-gap in vitro and in vivo. Dok1 is a negative regulator for the ras/erk signaling pathway activated by ret.
2. IKBKB (Inhibitor of nuclear factor kappa-B kinase subunit beta) up-regulates DOK1 by phosphorylation at Ser443 (ATGSGIKsHNSALYS), Ser439 (EPGTATGsGIKSHNS), Ser450 (SHNSALYsQVQKSGA), Ser446 (SGIKSHNsALYSQVQ).
  Evidence (PMID 15574499; Homo sapiens): Ikkbeta phosphorylates dok1 s(439)s(443) and s(446)s(450) after tnf-alpha, il-1, or gamma-radiation. mutant dok1 a(439), a(443), a(446), and a(450) differed from wild-type dok1 in not inhibiting platelet-derived growth factor-induced extracellular signal-regulated kinase 1/2 phosphorylation or cell growth. Mutant dok1 a(439), a(443), a(446), and a(450) also did not promote cell motility whereas wild-type dok1 promoted cell motility.
3. INSR (Insulin receptor) up-regulates the activity of DOK1 by phosphorylation at Tyr398 (ARVKEEGyELPYNPA), Tyr362 (DPKEDPIyDEPEGLA).
  Evidence (PMID 11551902; Cricetulus griseus, CHO cell): Insulin receptor-mediated p62dok tyrosine phosphorylation at residues 362 and 398. p62(dok) is a direct substrate for the IR tyrosine kinase and that phosphorylation at Tyr(362) and Tyr(398) plays an essential role for p62(dok) to interact with its effectors and negatively regulate the insulin signaling pathway.
4. LCK (Tyrosine-protein kinase Lck) up-regulates the activity of DOK1 by phosphorylation.
  Evidence (PMID 10799545; Homo sapiens): Phosphorylation of p56 dok and p62 dok is increased following CD2 stimulation and requires Lck. Phosphorylation of Dok proteins by Lck might provide a mechanism by which SH2-containing proteins can be recruited and co-localized with their substrates.
5. PTK6 (Protein-tyrosine kinase 6) down-regulates the activity of DOK1 by phosphorylation at Tyr362 (DPKEDPIyDEPEGLA).
  Evidence (PMID 24523872; Homo sapiens): BRK downregulates Dok1 via proteasomal degradation. BRK phosphorylates Dok1 at tyrosine 362.
6. SRMS (Tyrosine-protein kinase Srms) acts, with unknown effect, on DOK1 by phosphorylation.
  Evidence (PMID 23822091; Homo sapiens, HEK-293 cell): These data indicate that ectopically‐expressed GFP‐SRMS interacts with and mediates the phosphorylation of overexpressed GFP‐Dok1.